Regulated entity: PDZD11
Type: protein
Organism: Homo sapiens
Identifier: Q5EBL8
Protein name: PDZ domain-containing protein 11

Curated causal relations that act on it:
PLEKHA7 (Pleckstrin homology domain-containing family A member 7) up-regulates the activity of PDZD11 by binding.
  Evidence (PMID 30463011; Rattus norvegicus, HAP-1 cell): Using cell biological and biochemical methods, we now show that ADAM10 is docked to junctions by its transmembrane partner Tspan33, whose cytoplasmic C terminus binds to the WW domain of PLEKHA7 in the presence of PDZD11. The PLEKHA7-PDZD11 Complex Clusters ADAM10 at Junctions through Tspan33